Organism: Mus musculus
Assembly: Heterodimer

Components:
- Itgb3 (Integrin beta-3, UniProt O54890), 1 copy
- Itga2b (Integrin alpha-IIb, UniProt Q9QUM0), 1 copy

ChEMBL targets: CHEMBL3430894
Evidence: biological system reconstruction evidence based on orthology evidence used in manual assertion (ECO:0005544)
References: PMID 19693543, PMID 12297042

Complex: Integrin alphaIIb-beta3 complex
Complex Portal accession: CPX-3116
Also called: alpha2b-beta3 integrin complex; alpha-2b/beta-3 integrin complex; alpha-IIb/beta-3 integrin complex; integrin alpha2b-beta3 complex

Cell adhesion, bi-directional signaling receptor which functions as a link between the extra-cellular matrix and the cytoskeleton. Integrin alphaIIb-beta3 is the most abundant surface-expressed integrin (40,000-80,000 copies per platelet) with another pool located in internal membranes and which can be exposed after platelet activation. Receptor for von Willebrand factor, fibronectin, fibrinogen, plasminogen, prothrombin, thrombospondin and vitronectin. It recognizes the sequence R-G-D in a wide array of ligands or H-H-L-G-G-G-A-K-Q-A-G-D-V in the case of fibrinogen gamma chain. Following activation integrin alpha-IIb/beta-3 brings about platelet/platelet interaction through binding of soluble fibrinogen. This step leads to rapid platelet aggregation which physically plugs ruptured endothelial cell surface.

Properties: Heterodimer of an alpha and a beta subunit. The alpha subunit is composed of an heavy and a light chain linked by a disulfide bond. The ligand-binding site forms in a region at the intersection of the integrin alpha-chain beta-propeller and the betaI domain, with the alpha chain being central in determining ligand specificity.

Gene Ontology: transmembrane signaling receptor activity (GO:0004888); integrin-mediated signaling pathway (GO:0007229); cell-matrix adhesion (GO:0007160); alphaIIb-beta3 integrin complex (GO:0070442)